Organism: Homo sapiens

Components:
CDK10 (Cyclin-dependent kinase 10, UniProt Q15131-1)
CCNQ (Cyclin-Q, UniProt Q8N1B3)

Disease: Syndactyly - telecanthus - anogenital and renal malformations [Orphanet:140952]: A syndrome characterized by anal, genital and renal tract anomalies, facial dysmorphism and syndactyly. Features include anal stenosis, a rectovaginal fistula, clitoral hypertrophy, a pelvic right kidney, toe syndactyly, and telecanthus.
EC: 2.7.11.22
Evidence: physical interaction evidence used in manual assertion (ECO:0000353); intact:EBI-11507390

Complex: Cyclin M-CDK10 complex
Complex Portal accession: CPX-326

Cyclin-dependent protein kinase. Acts as a cell cycle regulator in some cells and as a tumor suppressor in others. Inhibits the transcriptional activity of Ets2 (P15036) by positively controlling its degradation by the proteasome, through the phosphorylation of Ser-220 and Ser-225.

Properties: CDKs have a two-lobed structure. The amino-terminal lobe contains beta-sheets, the carboxy-terminal lobe is rich in alpha-helices, and the active site is sandwiched in-between. In the cyclin-free, monomeric form the CDK catalytic cleft is closed by a region known as the T-loop, preventing enzymatic activity. Cyclin binding leads to a conformational change, enabling activation of catalytic activity. Several CDK10 isoforms exist but of those tested, only Q15131-1 has been shown to interact with FAM58A.

Gene Ontology: regulation of cell cycle G2/M phase transition (GO:1902749); cyclin-dependent protein serine/threonine kinase activity (GO:0004693); cyclin-dependent protein kinase holoenzyme complex (GO:0000307)